Regulator: VRK3
Type: protein
Organism: Homo sapiens
Identifier: Q8IV63
Protein name: Serine/threonine-protein kinase VRK3

Targets:
VRK3 up-regulates the activity of DUSP3 by binding. PMID 27346674
VRK3 down-regulates the activity of BANF1 by phosphorylation at Ser4. PMID 25899223